Relations of Homo sapiens SERPINF1 in Comparative Toxicogenomics Database, through Pathway Commons
Gene-to-gene relations here were derived automatically, often by joining two papers through a shared chemical. They need not mean that one gene acts on the other.

SERPINF1 has its expression controlled by INS [PMID 28628672]; NOG [PMID 27188386]; TGFB1 [PMID 30165855].
SERPINF1 has its state changed by AGL [PMID 24700805, 24802182]; AHR [PMID 8738555, 24802182]; ATOX1 [PMID 23896426, 32278528]; ATP7A [PMID 11350187, 14985339, 15467011, 15923132, 21336677, 23345593 and 5 more]; ATP7B [PMID 16549536, 23896426, 24368744, 24522273, 32278528]; CLDN3 [PMID 23053666, 23896426]; CLDN4 [PMID 23053666, 23896426]; DEK [PMID 24802182, 28558019]; ESR1 [PMID 24802182, 31520823]; FAM66C [PMID 24802182, 34418280]; FGF21 [PMID 15902306, 24802182]; G3BP1 [PMID 24802182, 35945655]; HNF1B [PMID 24802182, 32623698]; IGF1 [PMID 24802182, 29330302]; INS [PMID 3511099, 7956951, 8725009, 8895337, 9589670, 11162573 and 20 more]; KCND2 [PMID 24802182, 34418280]; LPL [PMID 20628023, 24802182]; MIR23B [PMID 24802182, 34418280]; MTHFR [PMID 23896426, 24583748]; NAT2 [PMID 24802182]; NR0B2 [PMID 22062806, 24802182]; NR1I2 [PMID 24204015, 24802182, 26616219]; NUPR1 [PMID 16822955, 24802182]; PKM [PMID 22574221, 24802182]; PON2 [PMID 16185677, 24802182].
SERPINF1 has its state changed by PPARA [PMID 20404010, 24802182]; PPARG [PMID 24802182, 32623698]; RBP4 [PMID 24802182, 31228551]; RETN [PMID 14671216, 24802182]; RNASEL [PMID 24651439, 24802182]; SCO1 [PMID 21563821, 23896426]; SCO2 [PMID 21563821, 23345593, 23896426]; SELENBP1 [PMID 23720494, 23896426]; SGK2 [PMID 24204015, 24802182]; SLC2A1 [PMID 21265952, 23615963, 24802182]; SLC31A1 [PMID 23896426, 25594011, 32278528]; SLC31A2 [PMID 23896426, 24522273]; SLC5A1 [PMID 23927891, 24802182]; SMIM1 [PMID 23720494, 23896426]; TNF [PMID 7956951, 20943792, 24802182]; YWHAZ [PMID 24802182, 35945655].
SERPINF1 is affected by 17beta-estradiol [PMID 30165855]; 2,2',4,4'-Tetrabromodiphenyl ether [PMID 23146750]; 3-isobutyl-1-methyl-7H-xanthine [PMID 28628672]; 4,4'-sulfonyldiphenol [PMID 25912373]; Arsenic [PMID 30408888]; CGP 52608 [PMID 28238834]; Copper; Glucose [PMID 24802182]; Lactic Acid [PMID 30851411]; N-Nitrosopyrrolidine [PMID 32234424]; N-methyl-4-phenylpyridinium [PMID 24810058]; Nicotine [PMID 21955143, 26536586]; O-methyleugenol [PMID 32234424]; Resveratrol [PMID 24802182]; Rosiglitazone [PMID 25572481]; Securinine [PMID 32662633]; Selenium [PMID 19244175]; Vitamin E [PMID 19244175]; aflatoxin B1 [PMID 19770486, 20106945, 22100608, 27153756, 30157460]; all-trans-retinoic acid [PMID 15051476, 20488242, 23724009]; aristolochic acid A [PMID 33212167]; atrazine [PMID 22378314, 31315571, 36841081]; benzene-1,2,4-triol [PMID 17572062]; benzo[a]pyrene [PMID 19770486, 27901495, 32234424]; bis(2-ethylhexyl) phthalate [PMID 31163220].
SERPINF1 is affected by bisphenol A [PMID 28628672, 29275510, 30903817, 30951980]; calcitriol [PMID 26485663]; cisplatin [PMID 27392435]; cobalt dichloride [PMID 26800359]; copper(II) sulfate [PMID 19549813]; cyclosporin A [PMID 20106945, 25562108]; dexamethasone [PMID 28628672]; dorsomorphin [PMID 27188386]; doxorubicin [PMID 29803840]; indometacin [PMID 28628672]; mancozeb [PMID 33396126]; methylmercury chloride [PMID 28001369]; mifepristone [PMID 17584828, 25972201]; nornicotine [PMID 26536586]; ozone [PMID 23033980]; paclitaxel [PMID 19682730]; panobinostat [PMID 26272509, 27188386]; paracetamol [PMID 29067470, 33387578]; perfluorononanoic acid [PMID 32588087]; perfluorooctanoic acid [PMID 26879310]; pinostrobin [PMID 37777166]; poly(ethylene glycol) [PMID 24888373]; potassium dichromate [PMID 11678601]; progesterone [PMID 21795739]; propofol [PMID 36207479].
SERPINF1 is affected by quercetin [PMID 21632981]; sevoflurane [PMID 36207479]; silicon dioxide [PMID 25895662]; sodium arsenite [PMID 29301061, 29361514, 32844245, 34032870, 37682722]; sunitinib [PMID 31533062]; thapsigargin [PMID 22378314]; trichostatin A [PMID 15901671, 24935251, 26272509, 27188386]; troglitazone [PMID 25572481]; tunicamycin [PMID 22378314]; valproic acid [PMID 15901671, 19101580, 21427059, 23179753, 24383497, 24935251 and 5 more]; vorinostat [PMID 18769122].
SERPINF1 is in a complex with RORA.